MNXR183696: glutathione gamma-glutamate hydrolase

Reaction: S-(4-nitrobenzyl)glutathione (MNXM160923) + H2O (WATER) = H(+) (MNXM1) + L-glutamate (MNXM741173) + S-(4-nitrobenzyl)-L-cysteinylglycine (MNXM818995)
Mass and charge balanced.
Compounds:
- S-(4-nitrobenzyl)glutathione (MNXM160923; chebi:87407), C17H22N4O8S, charge 0, SMILES N[C@@H](CCC(=O)N[C@@H](CSCC1=CC=C([N+](=O)[O-])C=C1)C(=O)NCC(=O)O)C(=O)O
- H2O (WATER; mnx:WATER), H2O, charge 0, SMILES [H]O[H]
- H(+) (MNXM1; mnx:PROTON), H, charge 1, SMILES [H+]
- L-glutamate (MNXM741173; chebi:29985), C5H8NO4, charge -1, SMILES [NH3+][C@@H](CCC(=O)[O-])C(=O)[O-]
- S-(4-nitrobenzyl)-L-cysteinylglycine (MNXM818995; metacycM:CPD-21201), C12H15N3O5S, charge 0, SMILES [NH3+][C@@H](CSCC1=CC=C([N+](=O)[O-])C=C1)C(=O)NCC(=O)[O-]
EC numbers: 3.4.19.13 (glutathione gamma-glutamate hydrolase)

The same reaction in each source database:
- MetaCyc RXN-19607: S-(4-nitrobenzyl)-glutatione + H2O => S-(4-nitrobenzyl)-L-cysteinylglycine + L-glutamate
- ModelSEED rxn40832: H2O + S-(4-nitrobenzyl)-glutatione = L-Glutamate + S-(4-nitrobenzyl)-L-cysteinylglycine
